Organism: Homo sapiens
Source: TRRUST v2
Content: regulatory links found by sentence-based text mining and checked by hand

Activated targets (5):
- ESR1 (estrogen receptor 1): PMID 11278455, 19458056
- GPX1 (glutathione peroxidase 1): PMID 22964634
- SULT1E1 (sulfotransferase family 1E member 1): PMID 17187826
- ECM1 (extracellular matrix protein 1): PMID 17187826, 24023917
- CRABP2 (cellular retinoic acid binding protein 2): PMID 17187826

Repressed targets (1):
- CDKN1A (cyclin dependent kinase inhibitor 1A): PMID 22371483

Targets, direction not stated (4):
- CSTA (cystatin A): PMID 11095974
- ERBB2 (erb-b2 receptor tyrosine kinase 2): PMID 10645007
- MMP2 (matrix metallopeptidase 2): PMID 19853299
- RET (ret proto-oncogene): PMID 22878616

Transcription factor: TFAP2C (transcription factor AP-2 gamma)
